Reaction class: C1x-C2x:*-*:C1x+C1y-C1x+C2y; C1y-C2y:*-*:C1x+C8y+N1y-C2x+C8y+N1y
KEGG reaction class RC03336 (atom-type changes at the reaction centre, the different atoms and the matched atoms)

## Substrate-product pairs
  (S)-6-Hydroxynicotine / 5-(N-Methyl-4,5-dihydro-1H-pyrrol-2-yl)pyridin-2-ol
  (R)-6-Hydroxynicotine / 5-(N-Methyl-4,5-dihydro-1H-pyrrol-2-yl)pyridin-2-ol

## Reactions
  (S)-6-Hydroxynicotine + Oxygen <=> 5-(N-Methyl-4,5-dihydro-1H-pyrrol-2-yl)pyridin-2-ol + Hydrogen peroxide (R11048)
  (R)-6-Hydroxynicotine + Oxygen <=> 5-(N-Methyl-4,5-dihydro-1H-pyrrol-2-yl)pyridin-2-ol + Hydrogen peroxide (R11050)

## Pathways
  Nicotinate and nicotinamide metabolism (rn00760)
  Metabolic pathways (rn01100)
  Microbial metabolism in diverse environments (rn01120)

## Orthologs
  (S)-6-hydroxynicotine oxidase [EC:1.5.3.5] (K19826)
  (R)-6-hydroxynicotine oxidase [EC:1.5.3.6] (K19890)
